LINC00515 (Homo sapiens): relations recorded in Comparative Toxicogenomics Database
Gene-to-gene relations here were derived automatically, often by joining two papers through a shared chemical. They need not mean that one gene acts on the other.

LINC00515 has its expression controlled by NOG [PMID 27188386].
LINC00515 is affected by 17beta-estradiol [PMID 31614463]; benzo[a]pyrene [PMID 27901495]; bisphenol A [PMID 31715268]; butanal [PMID 26079696]; cisplatin [PMID 27392435]; dorsomorphin [PMID 27188386]; entinostat [PMID 26272509, 27188386]; malathion [PMID 37047231]; methylmercury chloride [PMID 28001369]; panobinostat [PMID 26272509, 27188386]; pentanal [PMID 26079696]; phenylmercury acetate [PMID 26272509, 27188386]; rotenone [PMID 29955902]; trichostatin A [PMID 26272509, 27188386]; valproic acid [PMID 23179753, 24383497, 24935251, 26272509, 27188386, 28001369 and 1 more].